C16orf87
Organism: Homo sapiens
Identifier: Q6PH81
Protein name: UPF0547 protein C16orf87

Regulation collected from pathway and interaction resources:
1. FOXP3 (Forkhead box protein P3) regulates transcription of C16orf87 [HTRIdb; PMID 20554955]
2. Binding partners, no direction known: HDAC1 [HINT, IntAct; PMID 23752268, 33961781, 35271311]; MAGEA12 [HuRI, IntAct; PMID 25416956, 32296183]

Intercellular roles and location: intracellular